MNXR194164: reaction in the MetaNetX namespace

Reaction: N(4)-acetylcytidine 5'-phosphate (MNXM158210) + H(+) (MNXM1) + ADP (MNXM40333) = ATP (MNXM3) + N(4)-acetylcytidine (MNXM64066)
Mass and charge balanced.
Compounds:
- N(4)-acetylcytidine 5'-phosphate (MNXM158210; chebi:149643), C11H14N3O9P, charge -2, SMILES CC(=O)NC1=NC(=O)N([C@@H]2O[C@H](COP(=O)([O-])[O-])[C@@H](O)[C@H]2O)C=C1
- H(+) (MNXM1; mnx:PROTON), H, charge 1, SMILES [H+]
- ADP (MNXM40333; chebi:456216), C10H12N5O10P2, charge -3, SMILES NC1=NC=NC2=C1N=CN2[C@@H]1O[C@H](COP(=O)([O-])OP(=O)([O-])[O-])[C@@H](O)[C@H]1O
- ATP (MNXM3; chebi:30616), C10H12N5O13P3, charge -4, SMILES NC1=NC=NC2=C1N=CN2[C@@H]1O[C@H](COP(=O)([O-])OP(=O)([O-])OP(=O)([O-])[O-])[C@@H](O)[C@H]1O
- N(4)-acetylcytidine (MNXM64066; chebi:70989), C11H15N3O6, charge 0, SMILES CC(=O)NC1=NC(=O)N([C@@H]2O[C@H](CO)[C@@H](O)[C@H]2O)C=C1

The same reaction in each source database:
- Rhea 63924: N(4)-acetylcytidine + ATP = N(4)-acetylcytidine 5'-phosphate + ADP + H(+)
